3,4-Dehydrothiomorpholine-3-carboxylate
KEGG compound C04445

Properties:
* Formula: C5H7NO2S
* Exact mass: 145.0197
* Mol weight: 145.18

Reactions:
* Thiomorpholine 3-carboxylate + NAD+ <=> 3,4-Dehydrothiomorpholine-3-carboxylate + NADH + H+ (R04339, EC 1.5.1.25)
* Thiomorpholine 3-carboxylate + NADP+ <=> 3,4-Dehydrothiomorpholine-3-carboxylate + NADPH + H+ (R04340, EC 1.5.1.25)

Cross-references:
* PubChem: 7074
* NIKKAJI: J2.041.005A
